Reaction: CTP (MNXM1103718) + tRNA precursor (MNXM5965) = diphosphate (MNXM11) + tRNA with a 3' cytidine (MNXM728035)
Not balanced or not checked.
Compounds:
- CTP (MNXM1103718; chebi:37563), C9H12N3O14P3, charge -4, SMILES NC1=NC(=O)N([C@@H]2O[C@H](COP(=O)([O-])OP(=O)([O-])OP(=O)([O-])[O-])[C@@H](O)[C@H]2O)C=C1
- tRNA precursor (MNXM5965; chebi:10668), C15H25O16P2*3, charge 0, SMILES [*][C@@H]1O[C@H](COP(=O)(O)O[C@H]2[C@@H](O)[C@H]([*])O[C@@H]2COP(=O)(O)O[C@H]2[C@@H](O)[C@H]([*])O[C@@H]2CO)[C@@H](O)[C@H]1O
- diphosphate (MNXM11; chebi:33019), HO7P2, charge -3, SMILES [H]OP(=O)([O-])OP(=O)([O-])[O-]
- tRNA with a 3' cytidine (MNXM728035; chebi:82203), C19H29N3O17P2*2, charge 0, SMILES [*][C@@H]1O[C@H](CO)[C@@H](OP(=O)(O)OC[C@H]2O[C@@H]([*])[C@H](O)[C@@H]2OP(=O)(O)OC[C@H]2O[C@@H](N3C=CC(N)=NC3=O)[C@H](O)[C@@H]2O)[C@H]1O

The same reaction in each source database:
- KEGG: tRNA precursor + CTP <=> tRNA with a 3' cytidine + Diphosphate

Names: CTP:tRNA cytidylyltransferase; CCA tRNA nucleotidyltransferase
EC numbers: 2.7.7.72 (CCA tRNA nucleotidyltransferase)
Source identifiers: KEGG R09383
MetaNetX MNXR112811
